# beta-carotene/zeaxanthin 4-ketolase
KEGG ortholog K09836
Symbol: crtW, BKT
EC: 1.14.99.63, 1.14.99.64

Reactions catalysed:
beta-Carotene + 2 Reduced acceptor + 2 Oxygen <=> Echinenone + 2 Acceptor + 3 H2O (R05345)
Myxol <=> 4-Ketomyxol (R07549)
(3R,2'S)-Myxol 2'-alpha-L-fucoside + 2 Reduced acceptor + 2 Oxygen <=> (3S,2'S)-4-Ketomyxol 2'-alpha-L-fucoside + 2 Acceptor + 3 H2O (R07557)
Echinenone + 2 Reduced acceptor + 2 Oxygen <=> Canthaxanthin + 2 Acceptor + 3 H2O (R07563)
beta-Cryptoxanthin + 2 Reduced acceptor + 2 Oxygen <=> 3'-Hydroxyechinenone + 2 Acceptor + 3 H2O (R07564)
beta-Cryptoxanthin + 2 Reduced acceptor + 2 Oxygen <=> 3-Hydroxyechinenone + 2 Acceptor + 3 H2O (R07565)
3'-Hydroxyechinenone + 2 Reduced acceptor + 2 Oxygen <=> Phoenicoxanthin + 2 Acceptor + 3 H2O (R07566)
3-Hydroxyechinenone + 2 Reduced acceptor + 2 Oxygen <=> Phoenicoxanthin + 2 Acceptor + 3 H2O (R07567)
Zeaxanthin + 2 Reduced acceptor + 2 Oxygen <=> Adonixanthin + 2 Acceptor + 3 H2O (R07571)
Adonixanthin + 2 Reduced acceptor + 2 Oxygen <=> Astaxanthin + 2 Acceptor + 3 H2O (R07573)

Pathways:
Carotenoid biosynthesis (map00906)
Metabolic pathways (map01100)
Biosynthesis of secondary metabolites (map01110)

Modules:
Astaxanthin biosynthesis, beta-carotene => astaxanthin (M01044)

Functional classification:
Enzymes > 1. Oxidoreductases > 1.14  Acting on paired donors, with incorporation or reduction of molecular oxygen > 1.14.99  Miscellaneous > 1.14.99.63  beta-carotene 4-ketolase
Enzymes > 1. Oxidoreductases > 1.14  Acting on paired donors, with incorporation or reduction of molecular oxygen > 1.14.99  Miscellaneous > 1.14.99.64  zeaxanthin 4-ketolase

Cross-references:
COG: COG3239

References:
Tsuchiya T et al. The cyanobacterium Gloeobacter violaceus PCC 7421 uses bacterial-type phytoene desaturase in carotenoid biosynthesis. FEBS Lett 579:2125-9 (2005) PMID:15811329 [G.violaceus]
Tao L et al. A carotenoid synthesis gene cluster from Algoriphagus sp. KK10202C with a novel fusion-type lycopene beta-cyclase gene. Mol Genet Genomics 276:79-86 (2006) doi:10.1007/s00438-006-0121-0
Kathiresan S et al. Regulation of astaxanthin and its intermediates through cloning and genetic transformation of beta-carotene ketolase in Haematococcus pluvialis. J Biotechnol 196-197:33-41 (2015) doi:10.1016/j.jbiotec.2015.01.006
Huang J et al. Cloning and selection of carotenoid ketolase genes for the engineering of high-yield astaxanthin in plants. Planta 236:691-9 (2012) doi:10.1007/s00425-012-1654-6
